5,10-Methylenetetrahydromethanopterin (cpd02679) in ModelSEED biochemistry

formula C31H42N6O16P, charge -3, mass 785.0; SMILES C[C@@H]1Nc2nc(N)[nH]c(=O)c2N2CN(c3ccc(C[C@H](O)[C@H](O)[C@H](O)CO[C@H]4O[C@H](COP(=O)([O-])O[C@@H](CCC(=O)[O-])C(=O)[O-])[C@@H](O)[C@H]4O)cc3)[C@H](C)[C@@H]12; InChIKey GBMIGEWJAPFSQI-CAFBYHECSA-K

Synonyms: 1-{4-[(6S,6aR,7R)-3-amino-6,7-dimethyl-1-oxo-1,2,5,6,6a,7-hexahydroimidazo[1,5-f]pteridin-8(9H)-yl]phenyl}-1-deoxy-5-O-[5-O-({[(1S)-1,3-dicarboxylatopropyl]oxy}phosphinato)-alpha-D-ribofuranosyl]-D-ribitol; 5,10-methylene-5,6,7,8-tetrahydromethanopterin; 5,10-methylene-H4MPT; 5,10-methylene-tetrahydromethanopterin; 5,10-methylenetetrahydromethanopterin trianion; N5,N10-Methylenetetrahydromethanopterin; N5,N10-methylene-5,6,7,8-tetrahydromethanopterin; N5,N10-methylenetetrahydromethanopterin

KEGG C04377; MetaCyc METHYLENETETRAHYDROMETHANOPTERIN; ChEBI 57818; BiGG mleneh4spt

Formed in:
- 5,10-Methenyltetrahydromethanopterin + H2 <=> H+ + 5,10-Methylenetetrahydromethanopterin (rxn06696, EC 1.12.98.2)
- Formaldehyde + H4MPT <=> H2O + 5,10-Methylenetetrahydromethanopterin (rxn07847, EC 4.2.1.147, 4.3.-.-)
- L-Serine + H4MPT <=> H2O + Glycine + 5,10-Methylenetetrahydromethanopterin (rxn15964, EC 2.1.2.-, 2.1.2.1)
- 5-Methyl-H4MPT + Oxidized-Factor-F420 <=> 5,10-Methylenetetrahydromethanopterin + Reduced-Factor-F420 (rxn20192, EC 1.5.98.2, 1.5.99.11)
- H+ + 5-Methyl-H4MPT + oxidized coenzyme F420-(gamma-L-Glu)(n) <=> 5,10-Methylenetetrahydromethanopterin + reduced coenzyme F420-(gamma-L-Glu)(n) (rxn49390)
Consumed in:
- H+ + Coenzyme F420 + 5,10-Methylenetetrahydromethanopterin <=> Reduced coenzyme F420 + 5,10-Methenyltetrahydromethanopterin (rxn03079, EC 1.12.98.2, 1.5.98.1)
- Reduced coenzyme F420 + 5,10-Methylenetetrahydromethanopterin <=> Coenzyme F420 + 5-Methyl-H4MPT (rxn03085, EC 1.5.98.2, 1.5.99.11)
- NADP + 5,10-Methylenetetrahydromethanopterin <=> NADPH + 5,10-Methenyltetrahydromethanopterin (rxn07848, EC 1.5.1.-)
- H+ + 5,10-Methylenetetrahydromethanopterin + Oxidized-Factor-F420 <=> 5,10-Methenyltetrahydromethanopterin + Reduced-Factor-F420 (rxn17255, EC 1.5.98.1, 1.5.99.9)
- 5,10-Methylenetetrahydromethanopterin + NAD-P-OR-NOP <=> 5,10-Methenyltetrahydromethanopterin + NADH-P-OR-NOP (rxn23813, EC 1.5.1.-)
- NAD + 5,10-Methylenetetrahydromethanopterin <=> NADH + 5,10-Methenyltetrahydromethanopterin (rxn37236, EC 1.5.1.-)
- 2 S-Adenosyl-L-methionine + 6-hydroxymethyl dihydropterin + 2 5,10-Methylenetetrahydromethanopterin + Donor-H2 + 2 Lact-Coa <=> 2 L-Methionine + 2 5'-Deoxyadenosine + 2 7,8-Dihydromethanopterin + Acceptor + 2 Inactive-lactyl-Coa-dehydratases + 2-amino-6-[1-hydroxyethyl]-7-methyl-7,8-dihydropterin (rxn44185)
- H2O + 3-Methyl-2-oxobutanoate + 5,10-Methylenetetrahydromethanopterin <=> 2-Dehydropantoate + H4MPT (rxn46480, EC 2.1.2.11)
- 2 H+ + 5,10-Methylenetetrahydromethanopterin + oxidized coenzyme F420-(gamma-L-Glu)(n) <=> 5,10-Methenyltetrahydromethanopterin + reduced coenzyme F420-(gamma-L-Glu)(n) (rxn49087)